# References for The Cationic Cell-penetrating Peptide, PEP-NJSM (PEP-NJSM) Family (TC 1.U.1)

Allolio, C., A. Magarkar, P. Jurkiewicz, K. Baxová, M. Javanainen, P.E. Mason, R. Šachl, M. Cebecauer, M. Hof, D. Horinek, V. Heinz, R. Rachel, C.M. Ziegler, A. Schröfel, and P. Jungwirth. (2018). Arginine-rich cell-penetrating peptides induce membrane multilamellarity and subsequently enter via formation of a fusion pore. Proc. Natl. Acad. Sci. USA 115: 11923-11928.
Avgousti, D.C., C. Herrmann, K. Kulej, N.J. Pancholi, N. Sekulic, J. Petrescu, R.C. Molden, D. Blumenthal, A.J. Paris, E.D. Reyes, P. Ostapchuk, P. Hearing, S.H. Seeholzer, G.S. Worthen, B.E. Black, B.A. Garcia, and M.D. Weitzman. (2016). A core viral protein binds host nucleosomes to sequester immune danger signals. Nature 535: 173-177.
Battogtokh, G., Y.S. Choi, D.S. Kang, S.J. Park, M.S. Shim, K.M. Huh, Y.Y. Cho, J.Y. Lee, H.S. Lee, and H.C. Kang. (2018). Mitochondria-targeting drug conjugates for cytotoxic, anti-oxidizing and sensing purposes: current strategies and future perspectives. Acta Pharm Sin B 8: 862-880.
Budagavi, D.P., S. Zarin, and A. Chugh. (2018). Antifungal activity of Latarcin 1 derived cell-penetrating peptides against Fusarium solani. Biochim. Biophys. Acta. Biomembr 1860: 250-256.
Islam, M.Z., S. Sharmin, M. Moniruzzaman, and M. Yamazaki. (2018). Elementary processes for the entry of cell-penetrating peptides into lipid bilayer vesicles and bacterial cells. Appl. Microbiol. Biotechnol. 102: 3879-3892.
Mnif, S., M. Jardak, I. Graiet, S. Abid, D. Driss, and N. Kharrat. (2019). The novel cationic cell-penetrating peptide PEP-NJSM is highly active against Staphylococcus epidermidis biofilm. Int J Biol Macromol 125: 262-269.
Xu, W., P. Ge, B. Niu, X. Zhang, J. Liu, and J. Xie. (2018). Macroporous silica nanoparticles for delivering Bcl2-function converting peptide to treat multidrug resistant-cancer cells. J Colloid Interface Sci 527: 141-150.